MNXR173103: UDP-galactose:D-glucose 4-beta-D-galactosyltransferase

Reaction: UDP (MNXM1102128) + H(+) (MNXM1) + beta-lactose (MNXM734837) = UDP-alpha-D-galactose (MNXM1104754) + beta-D-glucose (MNXM1364060)
Mass and charge balanced.
EC numbers: 2.4.1.22 (lactose synthase)

The same reaction in each source database:
- ModelSEED rxn15047 (UDP-galactose:D-glucose 4-beta-D-galactosyltransferase; R00503): UDP-galactose + beta-D-Glucose = UDP + beta-Lactose
